G‐PGA and key metabolic engineering strategies in B. amyloliquefaciens  LL3Δupp strain
Metabolic engineering of Bacillus amyloliquefaciens  LL3 for enhanced poly‐γ‐glutamic acid synthesis. Weixia Gao, et al. Microb Biotechnol. 2019 Sep;12(5):932-945. PMC6680638, Figure 1

The metabolic pathway designed for improving the titre of γ‐PGA and key metabolic engineering strategies in B. amyloliquefaciens LL3Δupp strain. Thick green arrows indicate overexpression of the relevant genes by stronger promoter insertion in one's upstream in the chromosome. The red ‘X’ indicates deletion of the corresponding gene. The blue ‘T’ indicates suppression of the genes via weaker promoter replacement in the chromosome. The red ‘T’ indicates suppression of the relevant gene using sRNAs. The structure of the anti‐argJ‐purF sRNA expression vector, pWH‐sargJ‐spurF is shown beside the metabolic pathway.
